# Lrp5
Organism: Mus musculus
Protein name: Low-density lipoprotein receptor-related protein 5

Ligands in cell-cell communication lists:
- Dkk1 (Dickkopf-related protein 1): listed by Baccin 2020, Cain 2020, CellTalkDB, ConnectomeDB2025, LIANA mouse consensus, NicheNet v1, OmniPath ligrecextra, Skelly 2018, Yuzwa 2016; inferred from the human pair; predicted; inhibition; secreted ligand; curators' verdict: correct; PMID 28332354, 20439124, 11448771, 11516963, 16307379, 33961781, 18786602, 19101658
- Sost (Sclerostin): listed by Baccin 2020, Cain 2020, CellTalkDB, ConnectomeDB2025, LIANA mouse consensus, NicheNet v1, OmniPath ligrecextra, Skelly 2018, Yuzwa 2016; inferred from the human pair; stimulation; ecm ligand; curators' verdict: not expressed; PMID 15778503, 15908424, 22696217, 21944579, 33961781
- Apoe (Apolipoprotein E): listed by Baccin 2020, Cain 2020, CellTalkDB, ConnectomeDB2025, LIANA mouse consensus, NicheNet v1, OmniPath ligrecextra, Skelly 2018; inferred from the human pair; stimulation; secreted ligand; curators' verdict: correct; PMID 12509421, 9832610
- Wnt1 (Proto-oncogene Wnt-1): listed by Baccin 2020, Cain 2020, CellTalkDB, ConnectomeDB2025, NicheNet v1, OmniPath ligrecextra, Skelly 2018, Yuzwa 2016; inferred from the human pair; predicted; stimulation; Cytokine; secreted ligand; curators' verdict: not expressed; PMID 16973609, 11336703, 33545636, 21078818, 15578921
- Wnt5a (Protein Wnt-5a): listed by Baccin 2020, Cain 2020, CellTalkDB, ConnectomeDB2025, LIANA mouse consensus, NicheNet v1, OmniPath ligrecextra, Skelly 2018; inferred from the human pair; predicted; Cytokine; secreted ligand; curators' verdict: correct; PMID 19056682, 35295855, 16602827
- Wnt7b (Protein Wnt-7b): listed by Baccin 2020, Cain 2020, CellTalkDB, ConnectomeDB2025, NicheNet v1, OmniPath ligrecextra, Skelly 2018; stimulation; secreted ligand; curators' verdict: not expressed; PMID 15923619, 33545636, 15578921
- Thbs1 (Thrombospondin-1): listed by Baccin 2020, Cain 2020, LIANA mouse consensus, NicheNet v1, Skelly 2018; predicted; ecm ligand; curators' verdict: incorrect; PMID 7775583
- Wnt3a (Protein Wnt-3a): listed by CellTalkDB, ConnectomeDB2025, NicheNet v1, OmniPath ligrecextra; inferred from the human pair; predicted; stimulation; PMID 29176883, 11336703, 23638027, 21078818, 15578921, 25425204
- Cdh1 (Cadherin-1): listed by Cain 2020, LIANA mouse consensus, Skelly 2018
- Wnt2 (Protein Wnt-2): listed by CellTalkDB, ConnectomeDB2025, NicheNet v1; inferred from the human pair; predicted; PMID 20018874, 33545636
- Wnt7a (Protein Wnt-7a): listed by CellTalkDB, ConnectomeDB2025, NicheNet v1; inferred from the human pair; predicted; PMID 25373781, 30304675
- Wnt9b (Protein Wnt-9b): listed by CellTalkDB, ConnectomeDB2025, NicheNet v1; predicted; PMID 15923619, 22433869
- Ndp (Norrin): listed by NicheNet v1, Yuzwa 2016; predicted
- Sostdc1 (Sclerostin domain-containing protein 1): listed by LIANA mouse consensus, OmniPath ligrecextra; PMID 20724449
- Wnt10b (Protein Wnt-10b): listed by ConnectomeDB2025, NicheNet v1; predicted; PMID 25802278
- Wnt3 (Proto-oncogene Wnt-3): listed by CellTalkDB, ConnectomeDB2025; inferred from the human pair; PMID 11719191, 33236989
- Wnt4 (Protein Wnt-4): listed by ConnectomeDB2025, NicheNet v1; predicted; PMID 31216173
- Wnt8a (Protein Wnt-8a): listed by NicheNet v1, OmniPath ligrecextra; predicted; stimulation; PMID 32196115, 15578921, 23209147
- Wnt9a (Protein Wnt-9a): listed by ConnectomeDB2025, NicheNet v1; inferred from the human pair; predicted; PMID 33545636
- A0A0R4IZW5: listed by OmniPath ligrecextra; PMID 32196115
- Aimp1 (Aminoacyl tRNA synthase complex-interacting multifunctional protein 1): listed by NicheNet v1; predicted
- Arf1 (ADP-ribosylation factor 1): listed by NicheNet v1; predicted
- Calr (Calreticulin): listed by NicheNet v1; predicted
- Cdh2 (Cadherin-2): listed by NicheNet v1; predicted
- Dkk2 (Dickkopf-related protein 2): listed by LIANA mouse consensus
- Dkk4 (Dickkopf-related protein 4): listed by LIANA mouse consensus
- Fam3b (Protein FAM3B): listed by LIANA mouse consensus
- Gstp2 (Glutathione S-transferase P 2): listed by NicheNet v1; predicted
- Liph (Lipase member H): listed by NicheNet v1; predicted
- Q80YQ1: listed by OmniPath ligrecextra; PMID 7775583
- Q8BQD1: listed by OmniPath ligrecextra; PMID 32196115
- Selenop (Selenoprotein P): listed by ConnectomeDB2025; PMID 37166989
- Tdgf1: listed by CellTalkDB; PMID 29445127, 23022962
- Tgm2 (Protein-glutamine gamma-glutamyltransferase 2): listed by ConnectomeDB2025; PMID 18405667
- Wnt10a (Protein Wnt-10a): listed by NicheNet v1; predicted
- Wnt16 (Protein Wnt-16): listed by ConnectomeDB2025; PMID 26861315
- Wnt8b (Protein Wnt-8b): listed by NicheNet v1; predicted